Pathway: L-isoleucine biosynthesis
Organism: Desulforudis audaxviator (strain MP104C)

Class: Amino-acid biosynthesis

Sub-pathway: L-isoleucine from 2-oxobutanoate
Step 3 of 4: Dihydroxy-acid dehydratase, gene ilvD (Daud_0540), UniProt B1I250, EC 4.2.1.9
  (2R)-2,3-dihydroxy-3-methylbutanoate => 3-methyl-2-oxobutanoate + H2O [RHEA:24809]
  (2R,3R)-2,3-dihydroxy-3-methylpentanoate => (S)-3-methyl-2-oxopentanoate + H2O [RHEA:27694]
  Cofactors: [2Fe-2S] cluster, Mg(2+)
  Evidence for the pathway: by sequence model
